UTS2R (Homo sapiens): relations recorded in Comparative Toxicogenomics Database
Gene-to-gene relations here were derived automatically, often by joining two papers through a shared chemical. They need not mean that one gene acts on the other.

UTS2R is affected by 12-methyltetradecanoic acid; Resveratrol [PMID 23557933]; S-(1,2-dichlorovinyl)-L-cysteine [PMID 35811015]; aflatoxin B1 [PMID 22100608]; atrazine [PMID 22378314]; dimethyl sulfoxide [PMID 24834073]; disodium selenite [PMID 18175754]; endocannabinoid [PMID 30102254]; lipopolysaccharide [PMID 35811015]; quercitrin [PMID 25193878]; sunitinib [PMID 31533062]; triclosan [PMID 30510588]; valproic acid [PMID 29154799].
UTS2R is in a complex with UTS2.